A drug group

The drug group described above: Idalopirdine
KEGG drug group DG01878

[Members]
* D10710  Idalopirdine (USAN/INN)
* D10747  Idalopirdine hydrochloride (JAN)
